Ankrah2021 - Genome scale metabolic model of Drosophila gut microbe Acetobacter tropicalis (BioModels MODEL2002040004): Fatty acid biosynthesis
Organism: Acetobacter tropicalis
11 reactions and 1 gene.

- Acetoacetate + ATP + CoA -> Acetoacetyl-CoA + AMP + Diphosphate in the cytoplasm. Acetoacetyl-CoA:acetate CoA-transferase (EC 6.2.1.3), encoded by AtDm6_2282.
- ATP [cytoplasm] + CoA [cytoplasm] + Decanoate (n-C10:0) [periplasm] + H+ [periplasm] -> AMP [cytoplasm] + Decanoyl-CoA (n-C10:0CoA) [cytoplasm] + H+ [cytoplasm] + Diphosphate [cytoplasm]. Fatty-acid-CoA ligase (decanoate transport via vectoral Co-A coupling) (EC 6.2.1.3), encoded by AtDm6_2282.
- ATP [cytoplasm] + CoA [cytoplasm] + Dodecanoate (n-C12:0) [periplasm] + H+ [periplasm] -> AMP [cytoplasm] + Dodecanoyl-CoA (n-C12:0CoA) [cytoplasm] + H+ [cytoplasm] + Diphosphate [cytoplasm]. Fatty-acid-CoA ligase (dodecanoate transport via vectoral Co-A coupling) (EC 6.2.1.3), encoded by AtDm6_2282.
- ATP [cytoplasm] + CoA [cytoplasm] + H+ [periplasm] + tetradecanoate (n-C14:0) [periplasm] -> AMP [cytoplasm] + H+ [cytoplasm] + Diphosphate [cytoplasm] + Tetradecanoyl-CoA (n-C14:0CoA) [cytoplasm]. Fatty-acid-CoA ligase (tetradecanoate transport via vectoral Co-A coupling) (EC 6.2.1.3), encoded by AtDm6_2282.
- ATP [cytoplasm] + CoA [cytoplasm] + H+ [periplasm] + tetradecenoate (n-C14:1) [periplasm] -> AMP [cytoplasm] + H+ [cytoplasm] + Diphosphate [cytoplasm] + Tetradecenoyl-CoA (n-C14:1CoA) [cytoplasm]. Fatty-acid-CoA ligase (tetradecenoate transport via vectoral Co-A coupling) (EC 6.2.1.3), encoded by AtDm6_2282.
- ATP [cytoplasm] + CoA [cytoplasm] + H+ [periplasm] + Hexadecanoate (n-C16:0) [periplasm] -> AMP [cytoplasm] + H+ [cytoplasm] + Palmitoyl-CoA (n-C16:0CoA) [cytoplasm] + Diphosphate [cytoplasm]. Fatty-acid-CoA ligase (hexadecanoate transport via vectoral Co-A coupling) (EC 6.2.1.3), encoded by AtDm6_2282.
- ATP [cytoplasm] + CoA [cytoplasm] + H+ [periplasm] + Hexadecenoate (n-C16:1) [periplasm] -> AMP [cytoplasm] + H+ [cytoplasm] + Hexadecenoyl-CoA (n-C16:1CoA) [cytoplasm] + Diphosphate [cytoplasm]. Fatty-acid-CoA ligase (hexadecenoate transport via vectoral Co-A coupling) (EC 6.2.1.3), encoded by AtDm6_2282.
- ATP [cytoplasm] + CoA [cytoplasm] + H+ [periplasm] + octadecanoate (n-C18:0) [periplasm] -> AMP [cytoplasm] + H+ [cytoplasm] + Diphosphate [cytoplasm] + Stearoyl-CoA (n-C18:0CoA) [cytoplasm]. Fatty-acid-CoA ligase (octadecanoate transport via vectoral Co-A coupling) (EC 6.2.1.3), encoded by AtDm6_2282.
- ATP [cytoplasm] + CoA [cytoplasm] + H+ [periplasm] + octadecenoate (n-C18:1) [periplasm] -> AMP [cytoplasm] + H+ [cytoplasm] + Octadecenoyl-CoA (n-C18:1CoA) [cytoplasm] + Diphosphate [cytoplasm]. Fatty-acid-CoA ligase (octadecenoate transport via vectoral Co-A coupling) (EC 6.2.1.3), encoded by AtDm6_2282.
- ATP [cytoplasm] + CoA [cytoplasm] + H+ [periplasm] + Hexanoate (n-C6:0) [periplasm] -> AMP [cytoplasm] + H+ [cytoplasm] + Hexanoyl-CoA (n-C6:0CoA) [cytoplasm] + Diphosphate [cytoplasm]. Fatty-acid-CoA ligase (hexanoate transport via vectoral Co-A coupling) (EC 6.2.1.3), encoded by AtDm6_2282.
- ATP [cytoplasm] + CoA [cytoplasm] + H+ [periplasm] + octanoate (n-C8:0) [periplasm] -> AMP [cytoplasm] + H+ [cytoplasm] + Octanoyl-CoA (n-C8:0CoA) [cytoplasm] + Diphosphate [cytoplasm]. Fatty-acid-CoA ligase (octanoate transport via vectoral Co-A coupling) (EC 6.2.1.3), encoded by AtDm6_2282.